Organisms with evidence: not recorded in this copy
Source: MetaCyc

Reaction steps:
1. a [pABA synthase]-L-tyrosine + 2 oxygen + ammonium + 2 reduced unknown electron carrier => a [pABA synthase]-glycine + 4-aminobenzoate + 3 H2O + 2 oxidized unknown electron carrier + 2 H+ (EC 1.3.3.M5)
   enzyme: pABA synthase, gene not recorded

This is the pathway 4-aminobenzoate biosynthesis III

Identifier: PWY-8281
Synonyms: pABA biosynthesis III; p-aminobenzoate biosynthesis III
Pathway class: 4-Aminobenzoate Biosynthesis
Expected taxonomic range: Bacteria
